mpx (ZFIN:ZDB-GENE-030131-9460)
GO-CAM causal activity model. Organism: Danio rerio.

Annotated activities:
- mpx acts causally upstream of or within inflammatory response [PMID 25665803]
- mpx acts causally upstream of or within regulation of hydrogen peroxide metabolic process [PMID 22940471]
- mpx acts causally upstream of or within response to bacterium [PMID 17804254]
- mpx has peroxidase activity [PMID 22940471]
Other statements:
- mpx (located in cytoplasm) [PMID 19097072]